ZHX1 (Homo sapiens): relations recorded in Comparative Toxicogenomics Database
Pathway Commons computed the links between genes from records about chemicals. Many just mean that two genes share a chemical or a treatment in the cited papers.

ZHX1 has its expression controlled by NOG [PMID 27188386].
ZHX1 is affected by 17beta-estradiol [PMID 31614463]; 2,3,7,8-tetrachlorodibenzodioxine [PMID 29704546]; FR900359 [PMID 37730182]; N(alpha)-methyl-L-tryptophan [PMID 31054353]; all-trans-retinoic acid [PMID 21934132, 33167477]; benzo[a]pyrene [PMID 27901495]; copper(II) sulfate [PMID 19549813]; coumarin [PMID 35688186]; cyclosporin A [PMID 19770486, 25562108]; diazinon [PMID 22964155]; dicrotophos [PMID 28302478]; dorsomorphin [PMID 27188386]; entinostat [PMID 26272509, 27188386]; formaldehyde [PMID 23649840]; methyl methanesulfonate [PMID 23649840]; methylmercury chloride [PMID 28001369]; methylparaben [PMID 31745603]; p-chloromercuribenzoic acid [PMID 26272509, 27188386]; paracetamol [PMID 26690555]; sodium arsenite [PMID 17879257]; valproic acid [PMID 23179753, 28001369, 37505509].